GDP-L-fucose (cpd00272) in ModelSEED biochemistry

formula C16H23N5O15P2, charge -2, mass 587.0; SMILES C[C@@H]1O[C@@H](OP(=O)([O-])OP(=O)([O-])OC[C@H]2O[C@@H](n3cnc4c(=O)[nH]c(N)nc43)[C@H](O)[C@@H]2O)[C@@H](O)[C@H](O)[C@@H]1O; InChIKey LQEBEXMHBLQMDB-VJDKUWHASA-L

Synonyms: GDP-L-alpha-fucose; GDP-alpha-L-fucose; GDP-beta-L-fucose

KEGG C00325, G10615; MetaCyc CPD-14072; BiGG gdpfuc

Formed in:
- GTP + H+ + L-Fucose 1-phosphate <=> PPi + GDP-L-fucose (rxn01431, EC 2.7.7.30)
- NADPH + H+ + GDP-4-keto-6-L-deoxygalactose <=> NADP + GDP-L-fucose (rxn04866, EC 1.1.1.271)
- NADPH + H+ + GDP-4-oxo-L-fucose <=> NADP + GDP-L-fucose (rxn08666)
- GDP-L-fucose [inside] <=> GDP-L-fucose [outside] (rxn32707)
Consumed in:
- GDP-L-fucose + 1,3-beta-D-Galactosyl-N-acetyl-D-glucosaminyl-R <=> GDP + H+ + 1,3-beta-D-Galactosyl-(alpha-1,4-L-fucosyl)-N-acetyl-D-glucosaminyl- R (rxn03132, EC 2.4.1.65)
- NADP + GDP-L-fucose <=> NADPH + H+ + GDP-4-dehydro-D-rhamnose (rxn03962, EC 1.1.1.271)
- GDP-L-fucose + 1,4-beta-Galactosyl-N-acetyl-D-glucosaminyl-R <=> GDP + H+ + 1,4-beta-D-Galactosyl-(alpha-1,3-L-fucosyl)-N-acetyl-D-glucosaminyl- R (rxn06400, EC 2.4.1.152)
- GDP-L-fucose + beta-D-Galactosyl-R <=> GDP + H+ + alpha-L-Fucosyl-1,2-beta-D-galactosyl-R (rxn06581, EC 2.4.1.69)
- GDP-L-fucose + Lc4Cer <=> GDP + H+ + Fuc-alpha1->2Gal-beta1->3GlcNAc-beta1->3Gal-beta1->4Glc-beta1-1'Cer (rxn06756)
- GDP-L-fucose + Ceramidepentasaccharide <=> GDP + Type A glycolipid (rxn06855)
- GDP-L-fucose + rhamnose rhamnose phenol phthiocerol dimycocerosate (Mtb) <=> GDP + H+ + fucose rhamnose rhamnose phenol phthiocerol dimycocerosate (Mtb) (rxn10727)
- UDP-glucose + 2 UDP-N-acetylglucosamine + 2 UDP-galactose + 3 GDP-L-fucose + ADP-D-glycero-D-manno-heptose + core-lps-hp <=> ADP + 5 UDP + 3 GDP + LipopolysacharideHpspecific (rxn10920)
- GDP-L-fucose + beta-D-Galactosyl-R <=> GDP + H+ + alpha-L-Fucosyl-(1->2)-D-galactosyl-R (rxn11591)
- GDP-L-fucose + Galactosylgloboside <=> GDP + Globo-H (rxn31285, EC 2.4.1.69)
- GDP-L-fucose + Lc4Cer <=> GDP + IV2Fuc-nLc4Cer (rxn31293, EC 2.4.1.69)
- GDP-L-fucose + nLc5Cer <=> GDP + Type II B antigen (rxn31294, EC 2.4.1.-)
- GDP-L-fucose + G00057 <=> GDP + Type IIIH glycolipid (rxn31295, EC 2.4.1.69)
- GDP-L-fucose + nLc6Cer <=> GDP + VI2Fuc-nLc6 (rxn31296, EC 2.4.1.69)
- GDP-L-fucose + G00073 <=> GDP + G00074 (rxn31297, EC 2.4.1.69)
- GDP-L-fucose + iso-nLc8Cer <=> GDP + Monofucosyllactoisooctaosylceramide (rxn31298, EC 2.4.1.69)
- GDP-L-fucose + Monofucosyllactoisooctaosylceramide <=> GDP + G00079 (rxn31299, EC 2.4.1.69)
- GDP-L-fucose + Lc4Cer <=> GDP + IV2Fuc-Lc4Cer (rxn31301, EC 2.4.1.69)
- GDP-L-fucose + G00038 <=> GDP + Type IB glycolipid (rxn31302, EC 2.4.1.69)
- GDP-L-fucose + (Gal)3(GalNAc)1(Glc)1(GlcNAc)1(LFuc)1(Cer)1 <=> GDP + Type IIIH glycolipid (rxn31494)
- GDP-L-fucose + (Gal)4(GalNAc)1(Glc)1(GlcNAc)2(LFuc)1(Cer)1 <=> GDP + (Gal)4(GalNAc)1(Glc)1(GlcNAc)2(LFuc)2(Cer)1 (rxn31495)
- GDP-L-fucose + Monofucosyllactoisooctaosylceramide <=> GDP + (Gal)4(Glc)1(GlcNAc)3(LFuc)2(Cer)1 (rxn31496)
- GDP-L-fucose + (Gal)3(Glc)1(GlcNAc)1(Cer)1 <=> GDP + Type IB glycolipid (rxn31497)
- GDP-L-fucose + (GlcNAc)4(Man)3(Asn)1 <=> GDP + (GlcNAc)4(LFuc)1(Man)3(Asn)1 (rxn31713, EC 2.4.1.214)
- GDP-L-fucose + (Gal)4(GalNAc)1(Glc)1(GlcNAc)1(Cer)1 <=> GDP + (Gal)4(GalNAc)1(Glc)1(GlcNAc)1(LFuc)1(Cer)1 (rxn39517)
- GDP-L-fucose + GM1 <=> GDP + Fucosyl-GM1 (rxn39546)
- GDP-L-fucose + (GlcNAc)4(Man)3(Asn)1 <=> GDP + (GlcNAc)4(LFuc)1(Man)3(Asn)1 (rxn39578)
- GDP-L-fucose + Lc4Cer <=> GDP + III3Fuc-nLc4Cer (rxn39589)
- GDP-L-fucose + nLc6Cer <=> GDP + V3Fuc-nLc6Cer (rxn39595)
- GDP-L-fucose + nLc8Cer <=> GDP + (Gal)4(Glc)1(GlcNAc)3(LFuc)1(Cer)1 (rxn39596)
- GDP-L-fucose + Sialyl-3-paragloboside <=> GDP + IV3NeuAc,III3Fuc-nLc4Cer (rxn39599)
- GDP-L-fucose + VI2Fuc-nLc6 <=> GDP + (Gal)3(Glc)1(GlcNAc)2(LFuc)2(Cer)1 (rxn39600)
- GDP-L-fucose + iso-nLc8Cer <=> GDP + Monofucosyllactoisooctaosylceramide (rxn39602)
- GDP-L-fucose + Monofucosyllactoisooctaosylceramide <=> GDP + (Gal)4(Glc)1(GlcNAc)3(LFuc)2(Cer)1 (rxn39603)
- GDP-L-fucose + IV2Fuc-nLc4Cer <=> GDP + III3,IV2Fuc-nLc4Cer (rxn39605)
- GDP-L-fucose + Lc4Cer <=> GDP + Fuc-Lc4Cer (rxn39624)
- GDP-L-fucose + Type IA glycolipid <=> GDP + (Gal)2(GalNAc)1(Glc)1(GlcNAc)1(LFuc)2(Cer)1 (rxn39626)
- GDP-L-fucose + IV2Fuc-Lc4Cer <=> GDP + IV2Fuc,III4Fuc-Lc4Cer (rxn39627)
- GDP-L-fucose + Type IB glycolipid <=> GDP + (Gal)3(Glc)1(GlcNAc)1(LFuc)2(Cer)1 (rxn39628)
- GDP-L-fucose + 3'-isoLM1 <=> GDP + Fuc-3'-isoLM1 (rxn39629)
- GDP-L-fucose + V3Fuc-nLc6Cer <=> GDP + V3Fuc,III3Fuc-nLc6Cer (rxn39657)
- GDP-L-fucose + (Gal)4(Glc)1(GlcNAc)3(LFuc)1(Cer)1 <=> GDP + (Gal)4(Glc)1(GlcNAc)3(LFuc)2(Cer)1 (rxn39658)
- GDP-L-fucose + (Gal)4(Glc)1(GlcNAc)3(LFuc)2(Cer)1 <=> GDP + (Gal)4(Glc)1(GlcNAc)3(LFuc)3(Cer)1 (rxn39659)
- GDP-L-fucose + (Gal)3(Glc)1(GlcNAc)2(LFuc)2(Cer)1 <=> GDP + (Gal)3(Glc)1(GlcNAc)2(LFuc)3(Cer)1 (rxn39660)
- GDP-L-fucose + nLc6Cer <=> GDP + III3Fuc-nLc6Cer (rxn39661)
- GDP-L-fucose + Protein serine <=> GDP + (LFuc)1(Ser/Thr)1 (rxn39936)
- GDP-L-fucose + (GlcNAc)4(Man)3(Xyl)1(Asn)1 <=> GDP + (GlcNAc)4(LFuc)1(Man)3(Xyl)1(Asn)1 (rxn39949)
- GDP-L-fucose + (GlcNAc)3(Man)3(Asn)1 <=> GDP + (GlcNAc)3(LFuc)1(Man)3(Asn)1 (rxn39950)
- GDP-L-fucose + (Gal)1(GlcNAc)2(LFuc)1(Man)3(Asn)1 <=> GDP + (Gal)1(GlcNAc)2(LFuc)2(Man)3(Asn)1 (rxn39953)
- GDP-L-fucose + beta-D-Gal-(1->3)-alpha-D-GalNAc-(1->3)-alpha-D-GalNAc-diphospho-ditrans,octacis-undecaprenol <=> GDP + H+ + alpha-L-Fuc-(1->2)-beta-D-Gal-(1->3)-alpha-D-GalNAc-(1->3)-alpha-D-GalNAc-diphospho-ditrans,octacis-undecaprenol (rxn40236, EC 2.4.1.308)